Gene set: ATIAS_0.3NETWORK_CLUSTER_12
Species: Arabidopsis thaliana
Database: PlantGSEA
Description: Enriched GO terms: None  from  Atias et al. BMC Syst Biol. 2009; 3: 86
Collection: other

Genes (27):
- AT1G80180 (uncharacterized protein)
- J8 (Chaperone DnaJ-domain superfamily protein)
- ADR1-L1 (ADR1-like 1)
- GASA6 (Gibberellin-regulated family protein)
- EXO70B2 (exocyst subunit exo70 family protein B2)
- SNAP33 (soluble N-ethylmaleimide-sensitive factor adaptor protein 33)
- AT1G54740 (FANTASTIC four-like protein (DUF3049))
- AT1G23390 (Kelch repeat-containing F-box family protein)
- NAK (Protein kinase superfamily protein)
- AT2G14910 (MAR-binding filament-like protein)
- XLG2 (extra-large GTP-binding protein 2)
- BCS1 (cytochrome BC1 synthesi)
- CAD1 (cinnamyl-alcohol dehydrogenase)
- AT5G18650 (CHY-type/CTCHY-type/RING-type Zinc finger protein)
- EDA39 (calmodulin-binding family protein)
- LCL1 (LHY/CCA1-like 1)
- SYP121 (syntaxin of plants 121)
- DIN4 (Transketolase family protein)
- CRK11 (cysteine-rich RLK (RECEPTOR-like protein kinase) 11)
- AT1G66880 (Protein kinase superfamily protein)
- CPK28 (calcium-dependent protein kinase 28)
- AT2G24600 (Ankyrin repeat family protein)
- AT5G25930 (kinase family with leucine-rich repeat domain-containing protein)
- AT1G19020 (CDP-diacylglycerol-glycerol-3-phosphate 3-phosphatidyltransferase)
- BCA6 (beta carbonic anhydrase 6)
- AT3G26510 (Octicosapeptide/Phox/Bem1p family protein)
- TCH3 (Calcium-binding EF hand family protein)
